EC 4.2.3.43: fusicocca-2,10(14)-diene synthase

Other names: fusicoccadiene synthase
Class: Lyases (EC 4.-.-.-) > Carbon-oxygen lyases (EC 4.2.-.-) > Acting on phosphates (EC 4.2.3.-)
Reaction catalysed:
- geranylgeranyl diphosphate = fusicocca-2,10(14)-diene + diphosphate
Rhea reactions: geranylgeranyl diphosphate = fusicocca-2,10(14)-diene + diphosphate (RHEA:26245)
Comments:
- A multifunctional enzyme with EC 2.5.1.29 activity.
Cofactors recorded on its proteins: Mg(2+) (1)
Pathways recorded on its proteins:
- Mycotoxin biosynthesis (2)

Swiss-Prot proteins (2 in 2 organisms):
- Alternaria brassicicola (Dark leaf spot agent): bsc8 (C9K2Q3)
- Diaporthe amygdali (Fusicoccum amygdali): PaFS (A2PZA5)
